# Glutamate receptor, ionotropic kainate 3 (gene GRIK3, UniProt Q13003, HMDBP01818, locus 1p34-p33); also called EAA5, Excitatory amino acid receptor 5, GluR-7, GluR7, Glutamate receptor 7

Organism: Homo sapiens
Type: enzyme
Location: Cell membrane; Multi-pass membrane protein; Multi-pass membrane protein; Cell junction; synapse; postsynaptic cell membrane
General function: Involved in ionotropic glutamate receptor activity
Specific function: Receptor for glutamate. L-glutamate acts as an excitatory neurotransmitter at many synapses in the central nervous system. The postsynaptic actions of Glu are mediated by a variety of receptors that are named according to their selective agonists. This receptor binds domoate > kainate >> L-glutamate = quisqualate >> AMPA = NMDA
Domains: ANF_receptor (PF01094), Lig_chan (PF00060), Lig_chan-Glu_bd (PF10613)

## Associated metabolites
L-Glutamic acid (PMID 17139284, 17016423, 1371217, 11058796, 8622118)

## Gene Ontology
Component: membrane; cell part
Function: excitatory extracellular ligand-gated ion channel activity; ionotropic glutamate receptor activity; glutamate receptor activity; extracellular-glutamate-gated ion channel activity; extracellular ligand-gated ion channel activity; ligand-gated ion channel activity; ion transmembrane transporter activity; molecular transducer activity; signal transducer activity; transporter activity; receptor activity; transmembrane receptor activity; ion channel activity; substrate-specific transmembrane transporter activity; transmembrane transporter activity
Process: ion transport; transport; establishment of localization

## References
PMID 16710414, PMID 18691976, PMID 16959974, PMID 17053785, PMID 7719709, PMID 8128318, PMID 11124978